Automatic matches of the figure's words to Homo sapiens gene names (unchecked): TLR2, TLR4, IL6, TNF
Automatic matches of the figure's words to Mus musculus gene names (unchecked): Minute, Tlr2, Tlr4, Il6, Tnf

Caption: A, A generalized schematic of the FBR over time. B, Simplified signaling pathway of TLR2 and TLR4 activation by DAMPs, inflammasome activation, and production of pro-inflammatory cytokines. Images created using BioRender.com
Paper: The Foreign Body Response to Biomaterial Implants is reduced by co-inhibition of TLR2 and TLR4. Brittany J. Thompson, et al. Acta Biomater. 2025 Jul 01;201(NA). PMC12752777, F1
Pathway figure: Proposed role of TLR2 and TLR4 signaling in the FBR through surface-adsorbed damaged associated molecular patterns (DAMPs)
